Pathway figure: Pyrimidine and hexosamine biosynthetic pathways
Paper: Stable Isotope-Resolved Metabolomics Shows Metabolic Resistance to Anti-Cancer Selenite in 3D Spheroids versus 2D Cell Cultures. Teresa W.-M. Fan, et al. Metabolites. 2018 Sep;8(3):40. PMC6161115, F4

Caption: Pyrimidine and the hexosamine biosynthetic pathways respond less to selenite in A549 spheroids than in their 2D cell counterparts. The same polar extracts from were analyzed by IC-UHRFT-MS. 13C fate of 13C6-Glc was followed from the first turn of the Krebs cycle, PPP (pentose phosphate pathway), pyrimidine synthesis, and HBP (hexosamine biosynthetic pathway) into UTP and UDPGlcNAc (UDP-N-acetylglucosamine) along with the fractional distribution of relevant isotopologues of metabolites. ●: 14N; NCAsp: N-carbamoylaspartate; OMP: orotidine monophosphate; R5P: ribose-5-phosphate; PRPP: phosphoribosylpyrophosphate; NAcGN6P: N-acetylglucosamine-6-phosphate; NAcGN1P: N-acetylglucosamine-1-phosphate. (I) Metabolite responses in 2D cultures; (II) metabolite responses in 3D cultures. All other symbols and abbreviations are as in .
